Fatty Acid Degradation in an organism that the file does not name
Subsystem of Published model iCB925, a genome-scale metabolic model of an organism that the file does not name. It holds 1 reaction and 2 genes.
The model file names no subsystems; reactions are grouped by the subsystem or pathway that their identifiers have in BiGG, VMH, KEGG or MetaCyc, so a group may be only a fragment of its pathway.

reaction | equation | compartment | EC | gene rule | PMID
Acyl-CoA dehydrogenase (butanoyl-CoA) | b2coa + fdxox + 2 nadh → btcoa + fdxrd + 2 nad | cytoplasm | 1.3.1.44, 1.3.1.9, 1.3.99.2 | Cbei_2883 or Cbei_4542 | -